Pathway figure: Gut microbiota influence immunotherapy responses: mechanisms and therapeutic strategies
Paper: Gut microbiota influence immunotherapy responses: mechanisms and therapeutic strategies. Yuting Lu, et al. J Hematol Oncol. 2022;15:47. PMC9052532, F3
Automatic matches of the figure's words to Homo sapiens gene names (unchecked): AR, PNP, IL12RB2, IFNG, TH
Automatic matches of the figure's words to Mus musculus gene names (unchecked): Ar, Pnp, Il12rb2, Ifng, Th, Tme

Caption: Potential mechanisms by which the gut microbial metabolite inosine facilitates the efficacy of ICI. Inosine, purine metabolite of gut microbiota A. muciniphila and B. pseudolongum, combined with in ICI therapy exert synergistic antitumor effects. A Inosine increases the immunogenicity of tumor cells. Inosine can improve the ability of tumor cells to present tumor antigens so that cytotoxic immune cells can easily recognize and kill tumor cells. B Inosine promotes immune cell activation. Inosine could enhance ICI efficacy by acting on A2AR on T lymphocytes. It stimulates the phosphorylation of cAMP response element-binding protein (pCREB) through the inosine-A2AR-cAMP-PKA signaling pathway, which can upregulate IL12Rβ2 and IFNγ transcription and promote Th1-cell differentiation and accumulation in the TME. C Inosine provides an alternative carbon source for CD8+ T cells. Inosine can be used as an alternative carbon source for CD8+ T cells when glucose is limited and relieves the restrictions on CD8+ T cells energy metabolism in tumor cells
